Caption: OS triggers chronic neuroinflammation, promoting neurodegeneration. Glial cells express TLR and NLR that sense harmful agents. Glial activation through TLR triggers the NF-κB signaling pathway and NLR like ligand-gated ionotropic purinergic receptor (P2X) that triggers NLRP3 signaling, promoting cytokine release, and also chemokines and RS (from NOX and iNOS enzymes). In healthy CNS, glial cells resolve the inflammatory response; in NDDs, the presence of protein aggregates and factors released from dying neurons leads to a sustained glial activation that contributes to neuronal demise.
Paper: When It Comes to an End: Oxidative Stress Crosstalk with Protein Aggregation and Neuroinflammation Induce Neurodegeneration. Patrycja Michalska, et al. Antioxidants (Basel). 2020 Aug;9(8):740. PMC7463521, F4
Pathway figure: OS triggers chronic neuroinflammation, promoting neurodegeneration
